Ortholog: homeobox protein MIXL1
KEGG ortholog K24900
Symbol: MIXL1

[Functional classification]
KEGG Orthology (KO) > Brite Hierarchies > Protein families: genetic information processing > Transcription factors
Transcription factors > Eukaryotic type > Helix-turn-helix > Homeo domain Paired-related

[Genes in model organisms]
Homo sapiens (human): MIXL1
Mus musculus (house mouse): Mixl1
Rattus norvegicus (rat): Mixl1
Danio rerio (zebrafish): mixl1

[References]
Guo W et al. A human Mix-like homeobox gene MIXL shows functional similarity to Xenopus Mix.1. Blood 100:89-95 (2002) PMID:12070013
